Top2b-regulated gene, Pik3r1, represents a pivotal signaling cascade in photoreceptor cells
Top2b-Regulated Genes and Pathways Linked to Retinal Homeostasis and Degeneration. Merna M. Ibrahim, et al. Cells. 2025 Jun;14(12). PMC12191222, F6

Top2b-regulated gene, Pik3r1, represents a pivotal signaling cascade in photoreceptor cells. Pathway based on Zheng et al., 2018 [32], Collin et al., 2020 [7], Ivanovic et al., 2011 [33], Rajala et al., 2022 [31], and Li et al., 2017 [11]. Pik3r1 dysregulation lowers the retina’s ability to handle environmental and oxidative stressors, increasing the risk of retinal degeneration. Red arrows denote downregulation, while red crosses in this figure denote the absence of protein. The upward blue arrow represents upregulation

Candidate Homo sapiens genes, from OCR of the figure and alias matching: PTEN, PI3, MTMR4, TOP2B, PIK3R1
